IMP biosynthesis via de novo pathway in Rickettsia conorii (strain ATCC VR-613 / Malish 7)

Class: Purine metabolism

Sub-pathway: 5-amino-1-(5-phospho-D-ribosyl)imidazole-4-carboxamide from 5-amino-1-(5-phospho-D-ribosyl)imidazole-4-carboxylate
Step 1 of 2: Phosphoribosylaminoimidazole-succinocarboxamide synthase, gene purC (RC0294), UniProt Q92IX6, EC 6.3.2.6
  5-amino-1-(5-phospho-D-ribosyl)imidazole-4-carboxylate + L-aspartate + ATP = (2S)-2-[5-amino-1-(5-phospho-beta-D-ribosyl)imidazole-4-carboxamido]succinate + ADP + phosphate + 2 H(+) [RHEA:22628]
  Evidence for the pathway: by sequence model
